iEC1368_DH5a: Biomass and maintenance functions
Organism: Escherichia coli DH5[alpha]
4 reactions and 2 genes.
The model file names no subsystems; reactions are grouped by the subsystem or pathway that their identifiers have in BiGG, VMH, KEGG or MetaCyc, so a group may be only a fragment of its pathway.

- 0.000223 10-Formyltetrahydrofolate [cytosol] + 0.000223 2-Demethylmenaquinol 8 [cytosol] + 2.5e-05 [2Fe-2S] iron-sulfur cluster [cytosol] + 0.000248 [4Fe-4S] iron-sulfur cluster [cytosol] + 0.000223 5-Methyltetrahydrofolate [cytosol] + 0.000279 Acetyl-CoA [cytosol] + 0.000223 Adenosylcobalamin [cytosol] + 0.499149 L-Alanine [cytosol] + 0.000223 S-Adenosyl-L-methionine [cytosol] + 0.28742 L-Arginine [cytosol] + 0.234232 L-Asparagine [cytosol] + 0.234232 L-Aspartate [cytosol] + 54.12 ATP [cytosol] + 0.000116 Bis-molybdopterin guanine dinucleotide [cytosol] + 2e-06 Biotin [cytosol] + 0.004952 Calcium [cytosol] + 0.000223 Chorismate [cytosol] + 0.004952 Chloride [cytosol] + 0.002944 Cardiolipin (tetrahexadecanoyl, n-C16:0) [periplasm] + 0.00229 Cardiolipin (tetrahexadec-9-enoyl, n-C16:1) [periplasm] + 0.00118 Cardiolipin (tetraoctadec-11-enoyl, n-C18:1) [periplasm] + 0.000168 CoA [cytosol] + 2.4e-05 Co2+ [cytosol] + 0.008151 Core oligosaccharide lipid A [extracellular space] + 0.129799 CTP [cytosol] + 0.000674 Copper [cytosol] + 0.088988 L-Cysteine [cytosol] + 0.024805 DATP [cytosol] + 0.025612 DCTP [cytosol] + 0.025612 DGTP [cytosol] + 0.024805 DTTP [cytosol] + 0.000223 Enterochelin [cytosol] + 0.000223 FAD [cytosol] + 0.006388 Fe2+ [cytosol] + 0.007428 Iron (Fe3+) [cytosol] + 0.255712 L-Glutamine [cytosol] + 0.255712 L-Glutamate [cytosol] + 0.595297 Glycine [cytosol] + 0.154187 Glycogen [cytosol] + 0.000223 Reduced glutathione [cytosol] + 0.209121 GTP [cytosol] + 48.7529 H2O [cytosol] + 0.000223 Heme O [cytosol] + 0.092056 L-Histidine [cytosol] + 0.282306 L-Isoleucine [cytosol] + 0.18569 Potassium [cytosol] + 0.437778 L-Leucine [cytosol] + 3e-06 Lipoate (protein bound) [cytosol] + 0.333448 L-Lysine [cytosol] + 3.1e-05 Malonyl CoA [cytosol] + 0.149336 L-Methionine [cytosol] + 0.008253 Magnesium [cytosol] + 0.000223 5,10-Methylenetetrahydrofolate [cytosol] + 0.000658 Manganese [cytosol] + 7e-06 Molybdate [cytosol] + 7e-06 Molybdopterin cytosine dinucleotide [cytosol] + 7e-06 Molybdopterin guanine dinucleotide [cytosol] + 0.000223 Menaquinol 8 [cytosol] + 0.001345 Two linked disacharide tripeptide murein units (uncrosslinked, middle of chain) [periplasm] + 0.000605 Two disacharide linked murein units, tripeptide crosslinked tetrapeptide (A2pm->D-ala) (middle of chain) [periplasm] + 0.005381 Two linked disacharide tetrapeptide murein units (uncrosslinked, middle of chain) [periplasm] + 0.005448 Two disacharide linked murein units, tetrapeptide corsslinked tetrapeptide (A2pm->D-ala) (middle of chain) [periplasm] + 0.000673 Three disacharide linked murein units (tetrapeptide crosslinked tetrapeptide (A2pm->D-ala) & tetrapeptide corsslinked tetrapeptide (A2pm->D-ala)) (middle of chain) [periplasm] + 0.001787 NAD+ [cytosol] + 4.5e-05 NADH [cytosol] + 0.000112 NADP+ [cytosol] + 0.000335 NADPH [cytosol] + 0.012379 Ammonium [cytosol] + 0.000307 Nickel [cytosol] + 0.012366 Phosphatidylethanolamine (dihexadecanoyl, n-C16:0) [cytosol] + 0.031798 Phosphatidylethanolamine (dihexadecanoyl, n-C16:0) [periplasm] + 0.009618 Phosphatidylethanolamine (dihexadec-9enoyl, n-C16:1) [cytosol] + 0.024732 Phosphatidylethanolamine (dihexadec-9enoyl, n-C16:1) [periplasm] + 0.004957 Phosphatidylethanolamine (dioctadec-11-enoyl, n-C18:1) [cytosol] + 0.012747 Phosphatidylethanolamine (dioctadec-11-enoyl, n-C18:1) [periplasm] + 0.005707 Phosphatidylglycerol (dihexadecanoyl, n-C16:0) [cytosol] + 0.004892 Phosphatidylglycerol (dihexadecanoyl, n-C16:0) [periplasm] + 0.004439 Phosphatidylglycerol (dihexadec-9-enoyl, n-C16:1) [cytosol] + 0.003805 Phosphatidylglycerol (dihexadec-9-enoyl, n-C16:1) [periplasm] + 0.002288 Phosphatidylglycerol (dioctadec-11-enoyl, n-C18:1) [cytosol] + 0.001961 Phosphatidylglycerol (dioctadec-11-enoyl, n-C18:1) [periplasm] + 0.180021 L-Phenylalanine [cytosol] + 0.000223 Protoheme [cytosol] + 0.214798 L-Proline [cytosol] + 0.03327 Putrescine [cytosol] + 0.000223 Pyridoxal 5'-phosphate [cytosol] + 0.000223 Ubiquinol-8 [cytosol] + 0.000223 Riboflavin [cytosol] + 0.209684 L-Serine [cytosol] + 0.000223 Siroheme [cytosol] + 0.004126 Sulfate [cytosol] + 0.006744 Spermidine [cytosol] + 9.8e-05 Succinyl-CoA [cytosol] + 0.000223 5,6,7,8-Tetrahydrofolate [cytosol] + 0.000223 Thiamine diphosphate [cytosol] + 0.246506 L-Threonine [cytosol] + 0.055234 L-Tryptophan [cytosol] + 0.133993 L-Tyrosine [cytosol] + 5.5e-05 Undecaprenyl diphosphate [cytosol] + 0.140101 UTP [cytosol] + 0.411184 L-Valine [cytosol] + 0.000324 Zinc [cytosol] -> 53.95 ADP [cytosol] + 53.95 H+ [cytosol] + 53.9459 Phosphate [cytosol] + 0.749831 Diphosphate [cytosol]. E. coli biomass objective function (iJO1366) - WT - with 53.95 GAM estimate, no gene assigned. MetaNetX MNXR142680.
- 0.000223 10-Formyltetrahydrofolate [cytosol] + 2.6e-05 [2Fe-2S] iron-sulfur cluster [cytosol] + 0.000223 2-Octaprenyl-6-hydroxyphenol [cytosol] + 0.00026 [4Fe-4S] iron-sulfur cluster [cytosol] + 0.513689 L-Alanine [cytosol] + 0.000223 S-Adenosyl-L-methionine [cytosol] + 0.295792 L-Arginine [cytosol] + 0.241055 L-Asparagine [cytosol] + 0.241055 L-Aspartate [cytosol] + 54.1248 ATP [cytosol] + 0.000122 Bis-molybdopterin guanine dinucleotide [cytosol] + 2e-06 Biotin [cytosol] + 0.005205 Calcium [cytosol] + 0.005205 Chloride [cytosol] + 0.000576 CoA [cytosol] + 2.5e-05 Co2+ [cytosol] + 0.133508 CTP [cytosol] + 0.000709 Copper [cytosol] + 0.09158 L-Cysteine [cytosol] + 0.026166 DATP [cytosol] + 0.027017 DCTP [cytosol] + 0.027017 DGTP [cytosol] + 0.026166 DTTP [cytosol] + 0.000223 FAD [cytosol] + 0.006715 Fe2+ [cytosol] + 0.007808 Iron (Fe3+) [cytosol] + 0.26316 L-Glutamine [cytosol] + 0.26316 L-Glutamate [cytosol] + 0.612638 Glycine [cytosol] + 0.215096 GTP [cytosol] + 48.6015 H2O [cytosol] + 0.094738 L-Histidine [cytosol] + 0.290529 L-Isoleucine [cytosol] + 0.195193 Potassium [cytosol] + 0.019456 KDO(2)-lipid IV(A) [extracellular space] + 0.450531 L-Leucine [cytosol] + 0.343161 L-Lysine [cytosol] + 0.153686 L-Methionine [cytosol] + 0.008675 Magnesium [cytosol] + 0.000223 5,10-Methylenetetrahydrofolate [cytosol] + 0.000691 Manganese [cytosol] + 7e-06 Molybdate [cytosol] + 0.013894 Two disacharide linked murein units, pentapeptide crosslinked tetrapeptide (A2pm->D-ala) (middle of chain) [periplasm] + 0.001831 NAD+ [cytosol] + 0.000447 NADP+ [cytosol] + 0.013013 Ammonium [cytosol] + 0.000323 Nickel [cytosol] + 0.017868 Phosphatidylethanolamine (dihexadecanoyl, n-C16:0) [cytosol] + 0.045946 Phosphatidylethanolamine (dihexadecanoyl, n-C16:0) [periplasm] + 0.054154 Phosphatidylethanolamine (dihexadec-9enoyl, n-C16:1) [cytosol] + 0.02106 Phosphatidylethanolamine (dihexadec-9enoyl, n-C16:1) [periplasm] + 0.185265 L-Phenylalanine [cytosol] + 0.000223 Protoheme [cytosol] + 0.221055 L-Proline [cytosol] + 0.000223 Pyridoxal 5'-phosphate [cytosol] + 0.000223 Riboflavin [cytosol] + 0.215792 L-Serine [cytosol] + 0.000223 Siroheme [cytosol] + 0.004338 Sulfate [cytosol] + 0.000223 5,6,7,8-Tetrahydrofolate [cytosol] + 0.000223 Thiamine diphosphate [cytosol] + 0.253687 L-Threonine [cytosol] + 0.056843 L-Tryptophan [cytosol] + 0.137896 L-Tyrosine [cytosol] + 5.5e-05 Undecaprenyl diphosphate [cytosol] + 0.144104 UTP [cytosol] + 0.423162 L-Valine [cytosol] + 0.000341 Zinc [cytosol] -> 53.95 ADP [cytosol] + 53.95 H+ [cytosol] + 53.9457 Phosphate [cytosol] + 0.773903 Diphosphate [cytosol]. E. coli biomass objective function (iJO1366) - core - with 53.95 GAM estimate, no gene assigned. MetaNetX MNXR142681.
- ATP + H2O -> ADP + H+ + Phosphate in the cytosol. ATP maintenance requirement (EC 3.6.1.5, 3.6.3.34, 3.6.3.20, 3.6.3.53, 3.6.3.8, 3.6.3.32, 3.6.4.12, 3.6.3.48, 3.6.3.40, 3.6.3.9, 3.6.3.23, 3.6.3.22, 3.6.3.54, 3.6.3.1, 3.6.1.8, 3.6.3.29, 3.6.3.17, 3.6.3.50, 3.6.3.39, 3.6.3.19, 3.6.3.4, 3.6.3.35, 3.6.3.16, 3.6.4.4, 3.6.3.37, 3.6.4.8, 3.6.3.31, 3.6.3.6, 3.6.4.5, 3.6.3.52, 3.6.3.2, 3.6.3.14, 3.6.3.51, 3.6.3.25, 3.6.3.38, 3.6.3.33, 3.6.3.43, 3.6.4.10, 3.6.4.13, 3.6.3.3, 3.6.3.10, 3.6.3.24, 3.6.3.44, 3.6.3.15, 3.6.3.5, 3.6.1.3, 3.6.1.15, 3.6.4.2, 3.6.4.3, 3.6.3.42, 3.6.3.11, 3.6.3.28, 3.6.3.30, 3.6.4.1, 3.6.4.11, 3.6.3.47, 3.6.4.6, 3.6.3.36, 3.6.3.21, 3.6.3.12, 3.6.3.18, 3.6.3.26, 3.6.3.27, 3.6.3.7, 3.6.4.9, 3.6.4.7, 3.6.3.46, 3.6.3.41, 3.6.3.49), no gene assigned. Rhea 13066, 13065; KEGG R00086; MetaNetX MNXR96131.
- ATP + H2O -> ADP + H+ + Phosphate in the cytosol. Nucleoside-triphosphatase (ATP) (EC 3.6.1.5, 3.6.3.34, 3.6.3.20, 3.6.3.53, 3.6.3.8, 3.6.3.32, 3.6.4.12, 3.6.3.48, 3.6.3.40, 3.6.3.9, 3.6.3.23, 3.6.3.22, 3.6.3.54, 3.6.3.1, 3.6.1.8, 3.6.3.29, 3.6.3.17, 3.6.3.50, 3.6.3.39, 3.6.3.19, 3.6.3.4, 3.6.3.35, 3.6.3.16, 3.6.4.4, 3.6.3.37, 3.6.4.8, 3.6.3.31, 3.6.3.6, 3.6.4.5, 3.6.3.52, 3.6.3.2, 3.6.3.14, 3.6.3.51, 3.6.3.25, 3.6.3.38, 3.6.3.33, 3.6.3.43, 3.6.4.10, 3.6.4.13, 3.6.3.3, 3.6.3.10, 3.6.3.24, 3.6.3.44, 3.6.3.15, 3.6.3.5, 3.6.1.3, 3.6.1.15, 3.6.4.2, 3.6.4.3, 3.6.3.42, 3.6.3.11, 3.6.3.28, 3.6.3.30, 3.6.4.1, 3.6.4.11, 3.6.3.47, 3.6.4.6, 3.6.3.36, 3.6.3.21, 3.6.3.12, 3.6.3.18, 3.6.3.26, 3.6.3.27, 3.6.3.7, 3.6.4.9, 3.6.4.7, 3.6.3.46, 3.6.3.41, 3.6.3.49), encoded by HscC [locus_3337] or RsgA [locus_1194]. Rhea 13066, 13065; KEGG R00086; MetaNetX MNXR96131.